A lipid-related gene of Rattus norvegicus (LIPID MAPS Proteome Database).

EC Number: 4.2.1.17
Summary: catalyzes the conversion of (3S)-3-hydroxyacyl-CoA to trans-2(or 3)-enoyl-CoA and H2O in fatty acid beta-oxidation [RGD, Feb 2006]
Catalytic Activity: (3S)-3-hydroxyacyl-CoA = trans-2(or 3)-enoyl- CoA + H(2)O.
Function: Straight-chain enoyl-CoA thioesters from C4 up to at least C16 are processed, although with decreasing catalytic rate.
Pathway: Lipid metabolism; fatty acid beta-oxidation.
Similarity: Belongs to the enoyl-CoA hydratase/isomerase family
Subcellular Location: Mitochondrion matrix .
Subunit: Homohexamer; dimer of trimers. {ECO:0000269 PubMed:11851409, ECO:0000269 PubMed:12445775, ECO:0000269 PubMed:8895557, ECO:0000269 PubMed:9480773}.
Tissue Specificity: Detected in liver (at protein level)
KEGG pathways: beta-Alanine metabolism; beta-Oxidation; Butanoate metabolism; Carbon metabolism; Fatty acid biosynthesis, elongation, mitochondria; Fatty acid degradation; Fatty acid elongation; Fatty acid metabolism; Lysine degradation; Lysine degradation, lysine => saccharopine => acetoacetyl-CoA; Malonate semialdehyde pathway, propanoyl-CoA => Acetyl-CoA; Metabolic pathways; Propanoate metabolism; Tryptophan metabolism; Valine, leucine and isoleucine degradation
Reactome pathways: Beta oxidation of butanoyl-CoA to acetyl-CoA; Beta oxidation of decanoyl-CoA to octanoyl-CoA-CoA; Beta oxidation of hexanoyl-CoA to butanoyl-CoA; Beta oxidation of lauroyl-CoA to decanoyl-CoA-CoA; Beta oxidation of octanoyl-CoA to hexanoyl-CoA; Fatty acid, triacylglycerol, and ketone body metabolism; Metabolism; Metabolism of lipids and lipoproteins; Mitochondrial Fatty Acid Beta-Oxidation; mitochondrial fatty acid beta-oxidation of saturated fatty acids
GO function: enoyl-CoA hydratase activity (IDA)
GO process: fatty acid beta-oxidation (IMP)
GO component: mitochondrion (IDA)
Domains: ClpP/crotonase-like domain; Crotonase_core_superfam; Enoyl-CoA hydratase/isomerase, conserved site

This is Echs1, enoyl CoA hydratase, short chain, 1, mitochondrial (Rattus norvegicus).